Drosophila Hippo pathway
Control of Organ Growth by Patterning and Hippo Signaling in Drosophila. Kenneth D. Irvine, et al. Cold Spring Harb Perspect Biol. 2015 Jun;7(6):a019224. PMC4448604, F2

The Drosophila Hippo pathway. More than 40 proteins have been identified in the Drosophila Hippo pathway. Growth-promoting proteins are depicted in red and growth repressors in blue. Many upstream regulatory proteins control activity of core kinase cassette proteins, such as the Hippo kinase (Hpo), Salvador (Sav), Mob as tumor suppressor (Mats), and Warts (Wts). The Wts kinase represses tissue growth through phosphorylation-dependent inhibition of Yorkie (Yki). Some Hippo pathway proteins bypass the core kinase cassette and regulate Yki directly. When nuclear, Yki can activate different transcription factors to promote tissue growth. AJ, adherens junction; aPKC, Atypical protein kinase C; App, Approximated; Crb, Crumbs; D, Dachs; Dco, Discs overgrown; Dlg, Discs large; Ds, Dachsous; Ed, Echinoid; Ex, Expanded; Fj, Four-jointed; Ft, Fat; Hipk, Homeodomain-interacting protein kinase; Hth, Homothorax; Jub, Ajuba LIM protein; Lft, Lowfat; Lgl, Lethal giant larvae; Mad, Mothers against decapentaplegic (Dpp); Mask, multiple ankyrin repeats single KH domain; Mer, Merlin; Mnb, Minibrain; Mop, Myopic; RASSF, Ras-association family; Riq, Riquiqui; SAR, sub-apical region; Scrib, Scribble; Sd, Scalloped; SJ, septate junction; STRIPAK, striatin-interacting phosphatase and kinase; Tao-1, Thousand and one amino acid protein; Tgi, Tondu domain-containing growth inhibitor; Tsh, Teashirt; Wbp2, WW domain-binding protein 2; Zyx, Zyxin. (From an earlier publication, ; modified, with permission, from the authors.)

Candidate Homo sapiens genes, from OCR of the figure and alias matching: APP, ZYX, SCRIB, WBP2
